diaminohydroxyphosphoribosylaminopyrimidine deaminase
Rhea reaction RHEA:21868

Enzyme classification: EC 3.5.4.26, diaminohydroxyphosphoribosylaminopyrimidine deaminase
Equation: 2,5-diamino-6-hydroxy-4-(5-phosphoribosylamino)-pyrimidine + H2O + H(+) = 5-amino-6-(5-phospho-D-ribosylamino)uracil + NH4(+)
Left side:
- 2,5-diamino-6-hydroxy-4-(5-phosphoribosylamino)-pyrimidine [2,5-diamino-4-hydroxy-6-(5-phosphonatoribosylamino)pyrimidine(2−)]: CHEBI:58614; formula C9H14N5O8P, charge -2; SMILES Nc1nc(O)c(N)c(N[C@@H]2O[C@H](COP(=O)([O-])[O-])[C@@H](O)[C@H]2O)n1
- H2O [water]: CHEBI:15377; formula H2O, charge 0; SMILES O
- H(+) [hydron]: CHEBI:15378; formula H, charge 1; SMILES [H+]
Right side:
- 5-amino-6-(5-phospho-D-ribosylamino)uracil [5-amino-6-(5-phospho-D-ribosylamino)uracil(2−)]: CHEBI:58453; formula C9H13N4O9P, charge -2; SMILES Nc1c(N[C@@H]2O[C@H](COP(=O)([O-])[O-])[C@@H](O)[C@H]2O)[nH]c(=O)[nH]c1=O
- NH4(+) [ammonium]: CHEBI:28938; formula H4N, charge 1; SMILES [NH4+]
Reaction SMILES (left to right): NC1=NC(N[C@@H]2O[C@H](COP(=O)([O-])[O-])[C@@H](O)[C@H]2O)=C(N)C(O)=N1.[H]O[H].[H+]>>NC1=C(N[C@@H]2O[C@H](COP(=O)([O-])[O-])[C@@H](O)[C@H]2O)NC(=O)NC1=O.[H][N+]([H])([H])[H]
Status: approved, chemically balanced.
Gene Ontology function: GO:0008835 diaminohydroxyphosphoribosylaminopyrimidine deaminase activity
Cross-references: EcoCyc RIBOFLAVINSYNDEAM-RXN; MetaCyc RIBOFLAVINSYNDEAM-RXN; KEGG R03459

Enzymes curated in Swiss-Prot (22 proteins, 22 organisms):
- Arabidopsis thaliana (Mouse-ear cress): PYRD, Riboflavin biosynthesis protein PYRD, chloroplastic (Q8GWP5; experimental; PMID:15208317)
- Aspergillus oryzae (strain ATCC 42149 / RIB 40) (Yellow koji mold): rib2, Diaminohydroxyphosphoribosylamino-pyrimidine deaminase (Q2UFA9; experimental; PMID:34258004)
- Escherichia coli (strain K12): ribD, Riboflavin biosynthesis protein RibD (P25539; physiological direction left-to-right; experimental; PMID:9068650)
- Saccharomyces cerevisiae (strain ATCC 204508 / S288c) (Baker's yeast): RIB2, Bifunctional protein RIB2 (Q12362; experimental; PMID:15466869)
- Actinobacillus pleuropneumoniae (Haemophilus pleuropneumoniae): ribD, Riboflavin biosynthesis protein RibD (P50853)
- Ajellomyces capsulatus (strain G186AR / H82 / ATCC MYA-2454 / RMSCC 2432) (Darling's disease fungus) (Histoplasma capsulatum): HCBG_06115, Diaminohydroxyphosphoribosylamino-pyrimidine deaminase (C0NSI5; by similarity)
- Aquifex aeolicus (strain VF5): ribD, Riboflavin biosynthesis protein RibD (O66534)
- Bacillus amyloliquefaciens (Bacillus velezensis): ribD, Riboflavin biosynthesis protein RibD (P70814)
- Bacillus subtilis (strain 168): ribD, Riboflavin biosynthesis protein RibD (P17618)
- Buchnera aphidicola subsp. Acyrthosiphon pisum (strain APS) (Acyrthosiphon pisum symbiotic bacterium): ribD1, Diaminohydroxyphosphoribosylamino-pyrimidine deaminase (P57533)
- Buchnera aphidicola subsp. Baizongia pistaciae (strain Bp): ribD, Riboflavin biosynthesis protein RibD (Q89AB0)
- Buchnera aphidicola subsp. Schizaphis graminum (strain Sg): ribD1, Diaminohydroxyphosphoribosylamino-pyrimidine deaminase (Q8K9A4)
- Chlamydia muridarum (strain MoPn / Nigg): ribD, Riboflavin biosynthesis protein RibD (Q9PLJ6)
- Chlamydia pneumoniae (Chlamydophila pneumoniae): ribD, Riboflavin biosynthesis protein RibD (Q9Z735)
- Chlamydia trachomatis serovar D (strain ATCC VR-885 / DSM 19411 / UW-3/Cx): ribD, Riboflavin biosynthesis protein RibD (O84735)
- Corynebacterium ammoniagenes (Brevibacterium ammoniagenes): ribD, Riboflavin biosynthesis protein RibD (O24750)
- Haemophilus influenzae (strain ATCC 51907 / DSM 11121 / KW20 / Rd): ribD, Riboflavin biosynthesis protein RibD (P44326)
- Mycobacterium tuberculosis (strain ATCC 25618 / H37Rv): ribD, Riboflavin biosynthesis protein RibD (P9WPH1)
- Mycobacterium tuberculosis (strain CDC 1551 / Oshkosh): ribD, Riboflavin biosynthesis protein RibD (P9WPH0)
- Schizosaccharomyces pombe (strain 972 / ATCC 24843) (Fission yeast): rib2, Bifunctional protein rib2 (P87241; by similarity)
- Synechocystis sp. (strain ATCC 27184 / PCC 6803 / Kazusa): ribD, Riboflavin biosynthesis protein RibD (Q55158)
- Zea mays (Maize): PYRD, Riboflavin biosynthesis protein PYRD, chloroplastic (B6TRH4)

Literature: PMID:18500821, PMID:30756
